RFC5 (replication factor C (activator 1) 5, 36.5kDa)
Signalling relations curated in SPIKE. Organism: Homo sapiens.

- Member of: RFC (complex)
- Upstream: E2F4 activates (+) RFC5 by transcription regulation. CDTYPE:UNKNOWN_TRANSITION
CELLDESIGNER_TYPE: TRANSCRIPTIONGenerated from Curie catalysis cre1160 and reaction (re1160) [Calzone 2008, PMID 18319725]
- Interacts with: RAD17 (IP) [PMID 16189514]; RFC4 (IP) [PMID 16189514]; TSC22D1 (Y2H) [PMID 17145710]; COPS6 (IP) [PMID 16169070]; PCNA (IP) [PMID 16189514]; RIF1 (Y2H) [PMID 17145710]; MED31 (IP) [PMID 16169070]; RFC2 (Y2H) [PMID 17145710]; RFC1 (Y2H) [PMID 17145710]; CCR5 (Y2H) [PMID 17145710]; UNC119 (IP) [PMID 16169070]; LRIF1 (Y2H) [PMID 16169070]; EEF1A1 (IP) [PMID 16169070]; CD40 (Y2H) [PMID 17145710, 17353931]